SUMO2: innate immunity interactions
Curated in InnateDB. Organism: Homo sapiens.

- SUMO2 interacts with ELAVL1 (physical association; SUMO2 rna). anti bait coimmunoprecipitation, epithelial cell, cervical cancer cell line, PMID 19322201